Compound: Ethoate-methyl
KEGG compound C18983

## Properties
- Formula: C6H14NO3PS2
- Exact mass: 243.0153
- Mol weight: 243.29

## Classification
- Pesticides > Obsolete pesticides > Insecticides > Organophosphorus insecticides

## Cross-references
- CAS: 116-01-8
- PubChem: 124489655
- ChEBI: 82122
